Proposed functional roles for Ech and ferredoxin during growth of M
Genetic analysis of the archaeon Methanosarcina barkeri Fusaro reveals a central role for Ech hydrogenase and ferredoxin in methanogenesis and carbon fixation. Jörn Meuer, et al. Proc Natl Acad Sci U S A. 2002 Apr 16;99(8):5632-5637. PMC122822, F3

Proposed functional roles for Ech and ferredoxin during growth of M. barkeri on various substrates. Models for growth on methanol plus H2/CO2 (A), acetate (B), H2/CO2 (C), and methanol (D) are shown. The methanogenic pathway is shown in blue, the energy-conserving electron transport chain in red, and biosynthetic pathway in purple. The steps catalyzed by Ech and ferredoxin-dependent enzymes are labeled in green. See text for detailed discussion.
